Reaction class: N1b-N2b:*-N2b:C8y+O1b-C8y+O3a
KEGG reaction class RC02110 (atom-type changes at the reaction centre, the different atoms and the matched atoms)

Substrate-product pairs:
  4-Hydroxylamino-2,6-dinitrotoluene / 2,4',6,6'-Tetranitro-2',4-azoxytoluene
  4-Hydroxylamino-2,6-dinitrotoluene / 2,2',6,6'-Tetranitro-4,4'-azoxytoluene
  2-Hydroxylamino-4,6-dinitrotoluene / 4,4',6,6'-Tetranitro-2,2'-azoxytoluene

Reactions:
  4 4-Hydroxylamino-2,6-dinitrotoluene + Oxygen <=> 2 2,2',6,6'-Tetranitro-4,4'-azoxytoluene + 4 H2O (R08020)
  2 4-Hydroxylamino-2,6-dinitrotoluene + 2 2-Hydroxylamino-4,6-dinitrotoluene + Oxygen <=> 2 2,4',6,6'-Tetranitro-2',4-azoxytoluene + 4 H2O (R08037)
  4 2-Hydroxylamino-4,6-dinitrotoluene + Oxygen <=> 2 4,4',6,6'-Tetranitro-2,2'-azoxytoluene + 4 H2O (R08038)

Pathways:
  Nitrotoluene degradation (rn00633)
